Ligand: PTGDS
Organism: Homo sapiens
Protein name: Prostaglandin-H2 D-isomerase

Receptors in cell-cell communication lists:
- PTGDR (Prostaglandin D2 receptor): listed by OmniPath ligrecextra, Pavlicev 2017; PMID 34949672, 21508345
- PTGDR2 (Prostaglandin D2 receptor 2): listed by OmniPath ligrecextra, Pavlicev 2017; PMID 34949672, 21508345
- PTGER1 (Prostaglandin E2 receptor EP1 subtype): listed by Pavlicev 2017
- PTGER2 (Prostaglandin E2 receptor EP2 subtype): listed by Pavlicev 2017
- PTGER3 (Prostaglandin E2 receptor EP3 subtype): listed by Pavlicev 2017
- PTGER4 (Prostaglandin E2 receptor EP4 subtype): listed by Pavlicev 2017
- PTGFR (Prostaglandin F2-alpha receptor): listed by Pavlicev 2017
- PTGIR (Prostacyclin receptor): listed by Pavlicev 2017